Signaling events mediated by TCPTP
Source: NCI Pathway Interaction Database, through Pathway Commons. Organism: Homo sapiens.
Pathway Commons derived these pairs by rule from the database's reactions. Any PMIDs belong to those reactions, and may not test the pair.

Network:
hydrogen peroxide affects PTPN2 [PMID 15192089, 18951874, 31248982].
CREBBP changes the state of STAT1 [PMID 19171783].
Each of EGF, EGFR changes the state of PIK3CA, PIK3CB, PIK3R1 [PMID 10488121, 12242303, 16862145, 18694561].
EIF2AK2 changes the state of EIF2A [PMID 16431927].
GAB1 changes the state of PIK3CA [PMID 1375946, 1381348, 1652056, 1718989, 7499247, 7513258 and 70 more]; PIK3CB [PMID 10488121]; PIK3R1 [PMID 1375946, 1381348, 1718989, 7499247, 7513258, 7629060 and 43 more].
GRB2 changes the state of PIK3CA [PMID 1375946, 1381348, 1652056, 1718989, 7499247, 7513258 and 62 more]; PIK3CB [PMID 10488121]; PIK3R1 [PMID 1375946, 1381348, 1718989, 7499247, 7513258, 8383963 and 35 more]; PTPN2 [PMID 11297536, 15192089].
Each of HGF, MET changes the state of PTPN2 [PMID 12612081, 18819921].
Each of INS, INSR changes the state of PTPN2 [PMID 11297536, 12612081, 15192089, 18819921].
ITGA1 changes the state of EGF [PMID 15592458, 18840653]; VEGFA [PMID 18840653].
ITGB1 changes the state of EGFR [PMID 10488121, 15592458, 16267271, 18840653]; EGF [PMID 15592458, 18840653]; VEGFA [PMID 18840653].
JAK1 changes the state of STAT3 [PMID 7510216, 7512451, 7521688, 7528668, 7537214, 7544001 and 67 more].
Each of KPNA2, KPNB1 changes the state of PTPN2 [PMID 7593185, 9261175].
LMAN1 changes the state of PTPN2 [PMID 16595549].
PTPN2 changes the state of CSF1 [PMID 16705167]; EGFR [PMID 9488479, 10488121, 11479308, 15592458, 16267271, 18840653]; EGF [PMID 9488479, 10488121, 11479308, 15592458, 18840653]; GAB1, GRB2 [PMID 9488479, 10488121, 11479308]; HGF [PMID 18819921]; INS [PMID 12612081, 15192089, 15632081]; PDGFB [PMID 14966296]; SOS1 [PMID 9488479]; VEGFA [PMID 18840653].
Each of SHC1, SOS1 changes the state of PTPN2 [PMID 11297536, 15192089].
EIF2A controls phosphorylation of STAT1 [PMID 12138178, 16431927, 19171783].
EIF2AK2 controls phosphorylation of EIF2A, PTPN2 [PMID 16431927].
Each of ITGA1, ITGB1 controls phosphorylation of EGFR [PMID 15592458, 18840653]; KDR [PMID 18840653].
JAK1 controls phosphorylation of STAT3 [PMID 7528668, 7537214, 7544001, 7568001, 7678052, 7719937 and 27 more].
PTPN2 controls phosphorylation of CSF1R [PMID 16705167]; EGFR [PMID 9488479, 10488121, 11479308, 15592458, 18840653]; INSR [PMID 12612081, 15192089, 15632081]; JAK1, JAK3 [PMID 11909529]; KDR [PMID 18840653]; MET [PMID 18819921]; PDGFRB [PMID 12424235, 14966296, 16971512]; SHC1 [PMID 9488479]; SRC [PMID 15696169, 18948751]; STAT1 [PMID 11909529, 12138178, 16431927, 19171783]; STAT3 [PMID 12359225, 16431927]; STAT5A [PMID 11773439, 11909529]; STAT5B [PMID 11773439]; STAT6 [PMID 17210636, 18716132].
EIF2A controls transport of STAT1 [PMID 12138178, 16431927, 19171783].
Each of HGF, INS, INSR, MET controls transport of PTPN2 [PMID 12612081, 18819921].
JAK1 controls transport of STAT3 [PMID 7528668, 7544001, 7568001, 7719937, 7719938, 9153303 and 4 more].
Each of KPNA2, KPNB1 controls transport of PTPN2 [PMID 7593185, 9261175].
LMAN1 controls transport of PTPN2 [PMID 16595549].
PTPN2 controls transport of INSR [PMID 12612081, 15192089, 15632081]; STAT1 [PMID 12138178, 16431927, 19171783]; STAT5A [PMID 11773439, 11909529]; STAT5B [PMID 11773439].
Found in complexes with one another: EGF, EGFR, GAB1, GRB2 [PMID 15689573, 15782196].
Found in complexes with one another: GRB2, SHC1, SOS1 [PMID 7556090, 8112292, 9489702, 9716598, 11071869, 11377828 and 7 more].
Found in complexes with one another: ITGA1, ITGB1, PTPN2 [PMID 8387021, 12297042, 14681455, 15592458, 19693543].
Found in complexes with one another: PTPN2, STAT1.
Found in complexes with one another: PIK3CA, PIK3R1 [PMID 10372961, 10508235, 11114738, 13678960, 14681455, 15689573 and 7 more].
Found in complexes with one another: PIK3CB, PIK3R1 [PMID 10372961, 10508235, 11114738, 13678960, 14681455, 15689573 and 7 more].
Found in complexes with one another: PIAS1, STAT1.
Found in complexes with one another: CSF1, CSF1R.
Found in complexes with one another: HGF, MET [PMID 15161915].
Found in complexes with one another: INS, INSR [PMID 16307172, 17988211].
Found in complexes with one another: KDR, VEGFA [PMID 13678960].
Found in complexes with one another: PDGFB, PDGFRB [PMID 7679113, 11331882, 14681455, 15207811, 18483217].

Genes (37): CREBBP, CSF1, CSF1R, EGF, EGFR, EIF2A, EIF2AK2, GAB1, GRB2, HGF, INS, INSR, ITGA1, ITGB1, JAK1, JAK3, KDR, KPNA2, KPNB1, LMAN1, MET, PDGFB, PDGFRB, PIAS1, PIK3CA, PIK3CB, PIK3R1, PTPN2, SHC1, SOS1, SRC, STAT1, STAT3, STAT5A, STAT5B, STAT6, VEGFA
Small molecules (1): hydrogen peroxide